Target: hsa-miR-6780a-3p
Organism: Homo sapiens
Identifier: MIMAT0027461

Regulation collected from pathway and interaction resources:
- RUNX3 (Runt-related transcription factor 3) represses transcription of hsa-miR-6780a-3p [TransmiR; PMID 27835887]